MetaCyc pathway: L-isoleucine biosynthesis III

7 reactions in ModelSEED biochemistry, ordered through shared intermediates.

1. rxn00195 | L-threo-3-Methylaspartate carboxy-aminomethylmutase | L-threo-3-Methylaspartate <=> L-Glutamate | EC 5.4.99.1; dG'0 -1.4 +/- 0.0 kcal/mol (openTECR)
2. rxn01575 | L-Isoleucine:2-oxoglutarate aminotransferase | 2-Oxoglutarate + L-Isoleucine <=> L-Glutamate + 3MOP | EC 2.6.1.42
3. rxn02976 | R04269 | 2-Oxoglutarate + L-threo-3-Methylaspartate <=> L-Glutamate + Methyloxaloacetate
4. rxn00736 | methyloxaloacetate carboxy-lyase (2-oxobutanoate-forming) | H+ + Methyloxaloacetate => CO2 + 2-Oxobutyrate | EC 4.1.1.3; dG'0 -3.1 +/- 1.0 kcal/mol (Group contribution)
5. rxn08043 | pyruvate:2-oxobutanoate acetaldehydetransferase (decarboxylating) | Pyruvate + H+ + 2-Oxobutyrate => CO2 + 2-Aceto-2-hydroxybutanoate | EC 2.2.1.6; dG'0 -10.6 +/- 1.2 kcal/mol (Group contribution)
6. rxn08764 | ketol-acid reductoisomerase (2-Acetolactate) | NADPH + H+ + 2-Aceto-2-hydroxybutanoate <=> NADP + 2,3-Dihydroxy-3-methylvalerate | EC 1.1.1.86; dG'0 -6.4 +/- 0.3 kcal/mol (eQuilibrator)
7. rxn03437 | (R)-2,3-Dihydroxy-3-methylpentanoate hydro-lyase | 2,3-Dihydroxy-3-methylvalerate => H2O + 3MOP | EC 4.2.1.9; dG'0 -6.8 +/- 0.4 kcal/mol (eQuilibrator)

Classes: L-isoleucine Biosynthesis; Proteinogenic Amino Acid Biosynthesis; Amino Acid Biosynthesis